# IKKE

Organism: Mus musculus
Source: iPTMnet
Note: the organism is that of the substrates

Substrates (phosphorylation sites) (3):
- Stat1 (signal transducer and activator of transcription 1): S708 (UniProt); S744 (UniProt); PMID 17332413
- Nfkbia (nuclear factor of kappa light polypeptide gene enhancer in B cells inhibitor, alpha): S36 (UniProt); PMID 7878466
- Akt1 (Akt serine/threonine kinase 1): S473 (UniProt); T308 (UniProt); PMID 12783884, 15753085
